a neolactoside IV(2)-alpha-Fuc-nLc4Cer(d18:0) (cpd41757) in ModelSEED biochemistry

formula C51H91N2O27R, charge 0; SMILES *C(=O)N[C@@H](CO[C@@H]1O[C@H](CO)[C@@H](O[C@@H]2O[C@H](CO)[C@H](O)[C@H](O[C@@H]3O[C@H](CO)[C@@H](O[C@@H]4O[C@H](CO)[C@H](O)[C@H](O)[C@H]4O[C@@H]4O[C@@H](C)[C@@H](O)[C@@H](O)[C@@H]4O)[C@H](O)[C@H]3NC(C)=O)[C@H]2O)[C@H](O)[C@H]1O)[C@H](O)CCCCCCCCCCCCCCC

Synonyms: alpha-L-Fuc-(1->2)-beta-D-Gal-(1->4)-beta-D-GlcNAc-(1->3)-beta-D-Gal-(1->4)-beta-D-Glc-Cer(d18:0); alpha-L-Fucp-(1->2)-beta-D-Galp-(1->4)-beta-D-GlcpNAc-(1->3)-beta-D-Galp-(1->4)-beta-D-Glcp-Cer(d18:0); alpha-L-fucosyl-(1->2)-beta-D-galactosyl-(1->4)-N-acetyl-beta-D-glucosaminyl-(1->3)-beta-D-galactosyl-(1->4)-beta-D-glucosyl-(1<->1')-dihydroceramide

ChEBI 91119

Formed in:
- H2O + a neolactoside IV(3)-alpha-GalNAc,IV(2)-alpha-Fuc-nLc4Cer(d18:0) <=> N-Acetyl-D-chondrosamine + a neolactoside IV(2)-alpha-Fuc-nLc4Cer(d18:0) (rxn52786)
Consumed in:
- H2O + a neolactoside IV(2)-alpha-Fuc-nLc4Cer(d18:0) <=> L-Fucose + a neolactoside nLc4Cer(d18:0) (rxn52787)